SPTLC3 (Homo sapiens): relations recorded in HumanCyc
Pathway Commons derived these pairs by rule from the database's reactions. Any PMIDs belong to those reactions, and may not test the pair.

SPTLC3 catalyses a step that follows the step catalysed by ACSBG1 [PMID 9363775]; ACSBG2 [PMID 9363775]; ACSL1 [PMID 9363775, 10548543]; CBS [PMID 9363775, 19531479]; PSPH [PMID 9188776, 9363775, 10722674, 12213811, 17023427, 17331073 and 9 more]; PTDSS2 [PMID 9363775, 19014349]; SHMT1 [PMID 8505317, 9363775]; SHMT2 [PMID 8999870, 9363775]; SLC1A4 [PMID 9363775]; SLC27A2 [PMID 9363775, 10198260]; SLC38A5 [PMID 9363775]; SLC6A18 [PMID 9363775, 19478081]; VPS29 [PMID 9363775, 16737443].
SPTLC3 catalyses a step that precedes the step catalysed by AACS [PMID 7061490, 9363775, 10722674, 12623130, 17023427, 17331073 and 11 more]; ABHD14B [PMID 9363775, 31478652]; ACAA1 [PMID 6766863, 9363775, 11330072]; ACAA2 [PMID 9363775, 18371312]; ACAT1 [PMID 5725512, 9363775, 17371050]; ACAT2 [PMID 9363775, 15733928]; ACLY [PMID 1371749, 9363775, 10722674, 17023427, 17331073, 19416851 and 15 more]; ACSBG1 [PMID 9363775, 10722674, 10954726, 12975357, 16371355, 17023427 and 10 more]; ACSBG2 [PMID 9363775, 10722674, 10954726, 12975357, 16371355, 17023427 and 10 more]; ACSF3 [PMID 9363775, 21846720]; ACSL1 [PMID 9363775, 10548543, 10722674, 17023427, 17331073, 17379924 and 10 more]; ACSL3 [PMID 9363775, 10548543, 10722674, 11889465, 12525535, 17023427 and 14 more]; ACSL6 [PMID 9363775, 10548543, 10722674, 15655248, 17023427, 17331073 and 11 more]; ACSM1 [PMID 9363775, 10434065, 11470804]; ACSM3 [PMID 9363775]; ACSM4 [PMID 9363775]; ACSM5 [PMID 9363775]; ACSM6 [PMID 9363775]; ACSS1 [PMID 9363775]; ACSS2 [PMID 9363775, 10722674, 10843999, 17023427, 17331073, 19416851 and 8 more]; ACSS3 [PMID 9363775]; ALDH1B1 [PMID 9363775]; ALDH3A1 [PMID 9363775]; ALDH3B1 [PMID 9363775]; ALDH3B2 [PMID 9363775].
SPTLC3 catalyses a step that precedes the step catalysed by ALDH6A1 [PMID 1527093, 9363775, 10947204]; BCKDHA [PMID 2365818, 3718468, 9363775, 9621512]; BCKDHB [PMID 2365818, 3718468, 9363775, 9621512]; CPT1A [PMID 9363775, 9691089]; CPT1B [PMID 9344464, 9363775]; CPT1C [PMID 9363775]; CPT2 [PMID 1528846, 9363775]; DBT [PMID 2365818, 3718468, 9363775, 9621512]; DHTKD1 [PMID 9363775, 23141293]; DLD [PMID 2365818, 3718468, 9363775, 9621512]; HADHB [PMID 7639525, 9363775]; SCP2 [PMID 9363775, 10706581]; SLC27A2 [PMID 9363775, 10198260, 10479480, 10722674, 10749848, 11980911 and 13 more]; SLC27A4 [PMID 9363775, 15653672]; SLC27A5 [PMID 9363775, 10479480, 10722674, 10749848, 11980911, 17023427 and 10 more].